pelargonic acid
Rattus norvegicus, Comparative Toxicogenomics Database, MeSH C008776

Effects on cell and tissue processes:
- [paclobutrazol affects fatty acid metabolic process] which results in decreased abundance of pelargonic acid, in Urine (PMID 35298131)
- [Vitamin E affects regulation of metabolic process] which results in decreased abundance of pelargonic acid, in Serum (PMID 28923436)
